MYH7: pathway-derived functional interactions
Reactome functional interaction network. Organism: Homo sapiens.

MYH7 is acted on by [catalysis] NFATC1, NFATC2, NFATC3, NFATC4.
MYH7 is functionally linked, without direction, to [same complex, shared input] ACTA1, ACTA2, ACTB, ACTBL2, ACTC1, ACTG1, ACTG2, ACTR1A, ACTR1B.